Regulon: MalR regulon
Species: Lactobacillus plantarum WCFS1
Database: RegPrecise 3
Biological process: Maltose utilization; Maltodextrin utilization
Effector: Maltose
Regulator family: LacI
Regulator locus tag: lp_0172
Regulog: MalR - Lactobacillaceae
Regulator type: Transcription factor
Regulation mode: repressor
Size: 10 genes in 3 operons
Method: comparative genomics reconstruction; positions are relative to the first gene's start codon

Regulated operons:
- malX-malC-malD-malA. Sites: TTACGAAAACGCTTGCGAAA at -86 (score 6); TTGCGAAAGCGTTTGCACAG at -74 (score 4.9). Genes: malX (lp_0175): Maltose/maltodextrin ABC transporter, substrate-binding protein; malC (lp_0176): Maltose/maltodextrin ABC transporter, permease protein 1; malD (lp_0177): Maltose/maltodextrin ABC transporter, permease protein 2; malA (lp_0178): Maltodextrose utilization protein MalA.
- malR-mdxR-agl1. Site: TTATGCAATCGCTTGCAATA at -77 (score 6.2). Genes: malR (lp_0172): Maltose utilization transcriptional regulator MalR, LacI family; mdxR (lp_0173): Maltose/maltodextrin utilization transcriptional repressor MdxR, LacI family; agl1 (lp_0174): Oligo-1,6-glucosidase (EC 3.2.1.10).
- malT-mapA-galM. Site: TCACGCAAACGCTTGCATAA at -87 (score 6.3). Genes: malT (lp_1729): Predicted maltose/maltodextrin permease; mapA (lp_1730): Maltose phosphorylase (EC 2.4.1.8) / Trehalose phosphorylase (EC 2.4.1.64); galM (lp_1731): Aldose 1-epimerase.
